GPBAR1-mediated signaling via G-alpha-s ("stimulatory", activating adenylate cyclase) following activation by lithocholate (Human).
Organism: Homo sapiens
Type: Gene Ontology causal activity model

Activities in causal order:
1. G protein-coupled bile acid receptor activity, enabled by GPBAR1 [direct assay: PMID 12524422]
   input: GNAS [PMID 32698187]
   occurs in: plasma membrane [PMID 12524422]
   part of: adenylate cyclase-activating G protein-coupled bile acid receptor signaling pathway [PMID 32698187]
   small-molecule activator (+): lithocholate
   directly positively regulates (+) step 2 (GNAS G protein activity) [direct assay: PMID 37963465]

2. G protein activity, enabled by GNAS [direct assay: PMID 17110384]
   occurs in: cytoplasmic side of plasma membrane [PMID 12135370]
   part of: adenylate cyclase-activating G protein-coupled bile acid receptor signaling pathway [PMID 32698187]
   directly positively regulates (+) step 3 (ADCY6 adenylate cyclase activity) [direct assay: PMID 17110384]

3. adenylate cyclase activity, enabled by ADCY6 [direct assay: PMID 17916776, PMID 23842570]
   output: 3',5'-cyclic AMP [PMID 17916776, PMID 23842570]
   part of: adenylate cyclase-activating G protein-coupled receptor signaling pathway [PMID 17110384]

Gene products: ADCY6, GNAS, GPBAR1